SH-6 compound
Rattus norvegicus, Comparative Toxicogenomics Database, MeSH C516024

Interactions in context:
- SH-6 compound inhibits the reaction [ginsenoside Rg1 inhibits the reaction [Rotenone results in increased phosphorylation of BAD protein]] (PMID 17123556)
- SH-6 compound promotes the reaction [Dopamine results in increased activity of CASP3 protein] (PMID 18194434)
- SH-6 compound promotes the reaction [tanespimycin promotes the reaction [Dopamine results in increased activity of CASP3 protein]] (PMID 18194434)

Effects on cell and tissue processes:
- SH-6 compound promotes the reaction [Dopamine results in increased apoptotic process], in Cells, Cultured, Neuroglia (PMID 18194434)
- SH-6 compound promotes the reaction [tanespimycin promotes the reaction [Dopamine results in increased apoptotic process]], in Cells, Cultured, Neuroglia (PMID 18194434)
- SH-6 compound promotes the reaction [Gentamicins results in increased cell death], in Cochlea, Hair Cells, Auditory, Cells, Cultured (PMID 17053865)
- SH-6 compound inhibits the reaction [ginsenoside Re results in increased positive regulation of large conductance calcium-activated potassium channel activity], in Arteries, Muscle, Smooth, Vascular, Cell Line (PMID 17878692)
